Compound: Usambarine
KEGG compound C09250

[Properties]
* Formula: C30H34N4
* Exact mass: 450.2783
* Mol weight: 450.62

[Cross-references]
* CAS: 35226-29-0
* PubChem: 11441
* ChEBI: 9911
* KNApSAcK: C00001780
* J-GLOBAL: J19.167A
